Chemokine signaling pathway
KEGG reference pathway map04062
Class: Organismal Systems > Immune system

Inflammatory immune response requires the recruitment of leukocytes to the site of inflammation upon foreign insult. Chemokines are small chemoattractant peptides that provide directional cues for the cell trafficking and thus are vital for protective host response. In addition, chemokines regulate plethora of biological processes of hematopoietic cells to lead cellular activation, differentiation and survival. The chemokine signal is transduced by chemokine receptors (G-protein coupled receptors) expressed on the immune cells. After receptor activation, the alpha- and beta-gamma-subunits of G protein dissociate to activate diverse downstream pathways resulting in cellular polarization and actin reorganization. Various members of small GTPases are involved in this process. Induction of nitric oxide and production of reactive oxygen species are as well regulated by chemokine signal via calcium mobilization and diacylglycerol production.

## Interactions and regulation
CXCL1_2_3 group (CXCL1_2_3, CXCL5_6, PPBP, IL8, CXCL9, CXCL10, CXCL11, CXCL12, CXCL13, CXCL16, CXCL15, PF4, CXCL14, XCL, K22675, CX3CL1, CCL1, CCL2, CCL3, CCL4, CCL5, CCL6, CCL7, CCL8, CCL9, CCL11, CCL13, CCL14, CCL15_23, CCL16, CCL17, CCL18, CCL19, CCL20, CCL21, CCL22, CCL24, CCL25, CCL26, CCL27, CCL28) activates CXCR2 group (CXCR2, CXCR1, CXCR3, CXCR4, CXCR5, CXCR6, XCR1, CX3CR1, CCR8, CCR6, CCR9, CCR4, CCR7, CCR2, CCR5, CCR1, CCR3, CCR10) by binding.
CXCR2 group activates JAK2/JAK3 and GNAI.
CXCR2 group is linked to GNAQ (relation type not given).
JAK2/JAK3 activates STAT1 group (STAT1, STAT2, STAT3, STAT5B) by phosphorylation.
GNAI inhibits ADCY1 group (ADCY1, ADCY2, ADCY3, ADCY4, ADCY5, ADCY6, ADCY7, ADCY8, ADCY9).
GNAI activates LYN group (LYN, HCK, FGR, SRC).
GNAI dissociates from GNB1 group (GNB1, GNB2, GNB3, GNB4, GNB5, GNG2, GNG3, GNG4, GNG5, GNG7, GNG8, GNG10, GNG11, GNG12, GNG13, GNGT1, GNGT2).
ADCY1 group activates PKA via 3',5'-Cyclic AMP.
GNB1 group activates PREX1, PIK3CA_B_D/PIK3R1_2_3 and PLCB/PLCG1/PLCG2.
PIK3CA_B_D/PIK3R1_2_3 indirectly activates HRAS/KRAS/NRAS and PRKCZ.
PIK3CA_B_D/PIK3R1_2_3 activates AKT and PREX1 via Phosphatidylinositol-3,4,5-trisphosphate.
PIK3CA_B_D/PIK3R1_2_3 activates ITK.
PIK3CA_B_D/PIK3R1_2_3 activates PTK2 by phosphorylation.
PRKCZ activates ERK.
HRAS/KRAS/NRAS activates RAF1/BRAF.
RAF1/BRAF activates MAP2K1 by phosphorylation.
MAP2K1 activates ERK by phosphorylation.
PREX1 activates RAC1/RAC2/RAC3.
RAC1/RAC2/RAC3 indirectly activates PAK1.
AKT acts indirectly on IKBKA/IKBKB/IKBKG (phosphorylation).
AKT inhibits GSK3A/GSK3B and FOXO3 by phosphorylation.
IKBKA/IKBKB/IKBKG phosphorylates NFKBIA/NFKBIB.
NFKBIA/NFKBIB dissociates from NFKB1/RELA.
ITK activates VAV.
VAV activates RAC1/RAC2/RAC3 and RHOA.
VAV indirectly activates CDC42.
CDC42 activates PAK1, WAS and the complex of PARD3 + PRKCZ + TIAM1.
RHOA activates ROCK1/ROCK2.
PTK2 activates PXN by phosphorylation.
PTK2 binds BCAR1.
BCAR1 binds CRK.
PLCB/PLCG1/PLCG2 activates D-myo-Inositol 1,4,5-trisphosphate.
PLCB/PLCG1/PLCG2 activates PRKCB/PRKCD via Diacylglycerol.
PRKCB/PRKCD indirectly activates NCF1 and PTK2B.
PTK2B activates the complex of PTK2 + CRK + BCAR1 + PXN.
LYN group activates SHC1 group (SHC1, SHC2, SHC3, SHC4) and ITK.
LYN group activates PIK3CA_B_D/PIK3R1_2_3, the complex of DOCK2 + ELMO1, PTK2B and PTK2 by phosphorylation.
LYN group is linked to PIK3CG/PIK3R5_6 (relation type not given).
SHC1 group binds GRB2.
GRB2 binds SOS.
SOS indirectly activates HRAS/KRAS/NRAS.
PIK3CG/PIK3R5_6 is linked to Phosphatidylinositol-3,4,5-trisphosphate (relation type not given).
PIK3CG/PIK3R5_6 is linked to ITK, PTK2, HRAS/KRAS/NRAS and PRKCZ (relation type not given).
The complex of DOCK2 + ELMO1 activates RAC1/RAC2/RAC3.
PTK2B binds PXN and CRK.
GNAQ is linked to PLCB/PLCG1/PLCG2 (relation type not given).
GRK1_7/ADRBK/GRK4_5_6 phosphorylates CXCR2 group.
TIAM1 activates RAC1/RAC2/RAC3.
ARRB binds CXCR2 group.
Diacylglycerol indirectly activates RASGRP2.
RASGRP2 activates RAP1A/RAP1B.
RAP1A/RAP1B indirectly activates CDC42.
Calcium cation indirectly activates RASGRP2.
Calcium cation activates PRKCB/PRKCD.

## Orthologs on the map
rhodopsin kinase (GRK1_7, K00909) [EC 2.7.11.14]: human GRK7, GRK1
beta-adrenergic-receptor kinase (ADRBK, GRK, K00910) [EC 2.7.11.15]: human GRK2, GRK3
phosphatidylinositol-4,5-bisphosphate 3-kinase catalytic subunit alpha/beta/delta (PIK3CA_B_D, K00922) [EC 2.7.1.153]: human PIK3CA, PIK3CB, PIK3CD, PIK3CG
phosphatidylinositol phospholipase C, gamma-1 (PLCG1, K01116) [EC 3.1.4.11]: human PLCG1
Bcl-2-antagonist of cell death (BAD, K02158): human BAD
nuclear factor NF-kappa-B p105 subunit (NFKB1, K02580): human NFKB1
NF-kappa-B inhibitor beta (NFKBIB, K02581): human NFKBIB
phosphoinositide-3-kinase regulatory subunit alpha/beta/delta (PIK3R1_2_3, K02649): human P3R3URF-PIK3R3, PIK3R5, PIK3R1, PIK3R2, PIK3R3
GTPase HRas (HRAS, K02833): human HRAS
glycogen synthase kinase 3 beta (GSK3B, K03083) [EC 2.7.11.26]: human GSK3B
son of sevenless (SOS, K03099): human SOS1, SOS2; budding yeast CDC25
C-X-C chemokine receptor type 1 (CXCR1, IL8RA, K04175): human CXCR1
C-C chemokine receptor type 1 (CCR1, CD191, K04176): human CCR1
C-C chemokine receptor type 2 (CCR2, CD192, K04177): human CCR2
C-C chemokine receptor type 3 (CCR3, CD193, K04178): human CCR3
C-C chemokine receptor type 4 (CCR4, CD194, K04179): human CCR4
C-C chemokine receptor type 5 (CCR5, CD195, K04180): human CCR5
C-C chemokine receptor type 6 (CCR6, CD196, K04181): human CCR6
C-C chemokine receptor type 7 (CCR7, CD197, K04182): human CCR7
C-C chemokine receptor type 8 (CCR8, CDw198, K04183): human CCR8
C-C chemokine receptor type 9 (CCR9, CDw199, K04184): human CCR9
C-C chemokine receptor type 10 (CCR10, K04185): human CCR10
C-X-C chemokine receptor type 3 (CXCR3, GPR9, K04188): human CXCR3
C-X-C chemokine receptor type 4 (CXCR4, CD184, K04189): human CXCR4
C-X-C chemokine receptor type 5 (CXCR5, BLR1, K04190): human CXCR5
C-X-C chemokine receptor type 6 (CXCR6, CD186, K04191): human CXCR6
CX3C chemokine receptor 1 (CX3CR1, K04192): human CX3CR1
XC chemokine receptor 1 (XCR1, K04193): human XCR1
partitioning defective protein 3 (PARD3, K04237): human PARD3
protein kinase A (PKA, K04345) [EC 2.7.11.11]: human PRKACA, PRKACB, PRKACG, PRKX; budding yeast TPK1, TPK3, TPK2
guanine nucleotide-binding protein G(I)/G(S)/G(O) subunit gamma-12 (GNG12, K04347): human GNG12, 648044
Ras-related protein Rap-1A (RAP1A, K04353): human RAP1A
growth factor receptor-bound protein 2 (GRB2, K04364): human GRB2
B-Raf proto-oncogene serine/threonine-protein kinase (BRAF, K04365) [EC 2.7.11.1]: human BRAF
RAF proto-oncogene serine/threonine-protein kinase (RAF1, K04366) [EC 2.7.11.1]: human RAF1
mitogen-activated protein kinase kinase 1 (MAP2K1, MEK1, K04368) [EC 2.7.12.2]: human MAP2K1
mitogen-activated protein kinase 1/3 (ERK, MAPK1_3, K04371) [EC 2.7.11.24]: human MAPK1, MAPK3; budding yeast FUS3, KSS1
Ras-related C3 botulinum toxin substrate 1 (RAC1, K04392): human RAC1
cell division control protein 42 (CDC42, K04393): human CDC42; budding yeast CDC42
p21-activated kinase 1 (PAK1, K04409) [EC 2.7.11.1]: human PAK1; budding yeast STE20
C-crk adapter molecule crk (CRK, CRKII, K04438): human CRK, CRKL
beta-arrestin (ARRB, K04439): human ARRB1, ARRB2
Janus kinase 2 (JAK2, K04447) [EC 2.7.10.2]: human JAK2
RAC serine/threonine-protein kinase (AKT, K04456) [EC 2.7.11.1]: human AKT3, AKT1, AKT2
inhibitor of nuclear factor kappa-B kinase subunit alpha (IKBKA, IKKA, K04467) [EC 2.7.11.10]: human CHUK
Ras homolog gene family, member A (RHOA, K04513): human RHOA; budding yeast RHO1
Rho-associated protein kinase 1 (ROCK1, K04514) [EC 2.7.11.39]: human ROCK1, ROCK2
guanine nucleotide-binding protein G(I)/G(S)/G(T) subunit beta-1 (GNB1, K04536): human GNB1; budding yeast STE4
guanine nucleotide-binding protein G(I)/G(S)/G(T) subunit beta-2 (GNB2, K04537): human GNB2
guanine nucleotide-binding protein subunit beta-4 (GNB4, K04538): human GNB4
guanine nucleotide-binding protein subunit beta-5 (GNB5, K04539): human GNB5
guanine nucleotide-binding protein G(I)/G(S)/G(O) subunit gamma-3 (GNG3, K04540): human GNG3
guanine nucleotide-binding protein G(I)/G(S)/G(O) subunit gamma-4 (GNG4, K04541): human GNG4
guanine nucleotide-binding protein G(I)/G(S)/G(O) subunit gamma-5 (GNG5, K04542): human GNG5
guanine nucleotide-binding protein G(I)/G(S)/G(O) subunit gamma-7 (GNG7, K04543): human GNG7
guanine nucleotide-binding protein G(I)/G(S)/G(O) subunit gamma-8 (GNG8, K04544): human GNG8
guanine nucleotide-binding protein G(I)/G(S)/G(O) subunit gamma-10 (GNG10, K04545): human GNG10
guanine nucleotide-binding protein G(I)/G(S)/G(O) subunit gamma-11 (GNG11, K04546): human GNG11
guanine nucleotide-binding protein G(I)/G(S)/G(O) subunit gamma-13 (GNG13, K04547): human GNG13
guanine nucleotide-binding protein G(T) subunit gamma-T1 (GNGT1, K04548): human GNGT1
guanine nucleotide-binding protein G(I)/G(S)/G(O) subunit gamma-T2 (GNGT2, K04549): human GNGT2
guanine nucleotide-binding protein G(i) subunit alpha (GNAI, K04630): human GNAI1, GNAI2, GNAI3; budding yeast GPA2
guanine nucleotide-binding protein G(q) subunit alpha (GNAQ, K04634): human GNAQ
signal transducer and activator of transcription 3 (STAT3, K04692): human STAT3
NF-kappa-B inhibitor alpha (NFKBIA, K04734): human NFKBIA
transcription factor p65 (RELA, K04735): human RELA
C-X-C chemokine receptor type 2 (CXCR2, IL8RB, K05050): human CXCR2
platelet factor 4 (PF4, CXCL4, K05407): human PF4, PF4V1
C-C motif chemokine 3 (CCL3, K05408): human 101060267, CCL3L3, CCL3, CCL3L1
C-X-C motif chemokine 9 (CXCL9, K05416): human CXCL9
C-X-C motif chemokine 1/2/3 (CXCL1_2_3, GRO, K05505): human CXCL1, CXCL2, CXCL3
C-X-C motif chemokine 5/6 (CXCL5_6, SCYB5_6, K05506): human CXCL6, CXCL5
C motif chemokine (XCL, SCM1, K05507): human XCL1, XCL2
C-X3-C motif chemokine 1 (CX3CL1, NTT, K05508): human CX3CL1
C-C motif chemokine 7 (CCL7, K05509): human CCL7
C-C motif chemokine 6 (CCL6, K05510)
C-C motif chemokine 15/23 (CCL15_23, K05511): human CCL15, CCL23
C-C motif chemokine 19 (CCL19, ELC, K05512): human CCL19
C-C motif chemokine 28 (CCL28, K05513): human CCL28
C-C motif chemokine 1 (CCL1, K05514): human 101060271, CCL26, CCL1, CCL14, CCL16, CCL17, CCL18, CCL22, CCL24
tyrosine-protein kinase Src (SRC, K05704) [EC 2.7.10.2]: human SRC
focal adhesion kinase 1 (PTK2, FAK, K05725) [EC 2.7.10.2]: human PTK2
breast cancer anti-estrogen resistance 1 (BCAR1, CAS, K05726): human BCAR1
guanine nucleotide exchange factor VAV (VAV, K05730): human VAV3, VAV1, VAV2
T-lymphoma invasion and metastasis-inducing protein 1 (TIAM1, K05731): human TIAM1
Wiskott-Aldrich syndrome protein (WAS, K05747): human WAS, WASL
paxillin (PXN, K05760): human PXN
tyrosine-protein kinase Lyn (LYN, K05854) [EC 2.7.10.2]: human LYN
phosphatidylinositol phospholipase C, beta (PLCB, K05858) [EC 3.1.4.11]: human PLCB1, PLCB2, PLCB3, PLCB4
phosphatidylinositol phospholipase C, gamma-2 (PLCG2, K05859) [EC 3.1.4.11]: human PLCG2
focal adhesion kinase 2 (PTK2B, FAK2, K05871) [EC 2.7.10.2]: human PTK2B
novel protein kinase C delta type (PRKCD, K06068) [EC 2.7.11.13]: human PRKCD, PRKCE, PRKCH, PRKCQ
SHC-transforming protein 1 (SHC1, K06279): human SHC2, SHC4, SHC3, SHC1
inhibitor of nuclear factor kappa-B kinase subunit beta (IKBKB, IKKB, K07209) [EC 2.7.11.10]: human IKBKB
inhibitor of nuclear factor kappa-B kinase subunit gamma (IKBKG, IKKG, K07210): human IKBKG
IL2-inducible T-cell kinase (ITK, K07363) [EC 2.7.10.2]: human ITK
guanine nucleotide-binding protein G(I)/G(S)/G(T) subunit beta-3 (GNB3, K07825): human GNB3
guanine nucleotide-binding protein G(I)/G(S)/G(O) subunit gamma-2 (GNG2, K07826): human GNG2
GTPase KRas (KRAS, KRAS2, K07827): human KRAS; budding yeast RAS2, RAS1
GTPase NRas (NRAS, K07828): human NRAS
Ras-related protein Rap-1B (RAP1B, K07836): human RAP1B; budding yeast RSR1
Ras-related C3 botulinum toxin substrate 2 (RAC2, K07860): human RAC2
Ras-related C3 botulinum toxin substrate 3 (RAC3, K07861): human RAC3
neutrophil cytosolic factor 1 (NCF1, P47PHOX, K08011): human NCF1
adenylate cyclase 1 (ADCY1, K08041) [EC 4.6.1.1]: human ADCY1
adenylate cyclase 2 (ADCY2, K08042) [EC 4.6.1.1]: human ADCY2
adenylate cyclase 3 (ADCY3, K08043) [EC 4.6.1.1]: human ADCY3
adenylate cyclase 4 (ADCY4, K08044) [EC 4.6.1.1]: human ADCY4
adenylate cyclase 5 (ADCY5, K08045) [EC 4.6.1.1]: human ADCY5
adenylate cyclase 6 (ADCY6, K08046) [EC 4.6.1.1]: human ADCY6
adenylate cyclase 7 (ADCY7, K08047) [EC 4.6.1.1]: human ADCY7
adenylate cyclase 8 (ADCY8, K08048) [EC 4.6.1.1]: human ADCY8
adenylate cyclase 9 (ADCY9, K08049) [EC 4.6.1.1]: human ADCY9
G protein-coupled receptor kinase (GRK4_5_6, K08291) [EC 2.7.11.16]: human GRK4, GRK5, GRK6
glycogen synthase kinase 3 alpha (GSK3A, K08822) [EC 2.7.11.26]: human GSK3A
tyrosine-protein kinase Fgr (FGR, SRC2, K08891) [EC 2.7.10.2]: human FGR
hemopoietic cell kinase (HCK, K08893) [EC 2.7.10.2]: human HCK
forkhead box protein O3 (FOXO3, K09408): human FOXO3
platelet basic protein (PPBP, CXCL7, K10029): human PPBP
interleukin 8 (IL8, CXCL8, K10030): human CXCL8
C-X-C motif chemokine 12 (CXCL12, K10031): human CXCL12
C-X-C motif chemokine 13 (CXCL13, K10032): human CXCL13
C-X-C motif chemokine 14 (CXCL14, SCYB14, K10033): human CXCL14
C-X-C motif chemokine 15 (CXCL15, K10034)
C-X-C motif chemokine 16 (CXCL16, K10035): human CXCL16
Janus kinase 3 (JAK3, K11218) [EC 2.7.10.2]: human JAK3
signal transducer and activator of transcription 1 (STAT1, K11220): human STAT1
signal transducer and activator of transcription 2 (STAT2, K11221): human STAT2
signal transducer and activator of transcription 5B (STAT5B, K11224): human STAT5B
RAS guanyl-releasing protein 2 (RASGRP2, K12361): human RASGRP2
phosphatidylinositol-3,4,5-trisphosphate-dependent Rac exchanger 1 protein (PREX1, K12365): human PREX1
engulfment and cell motility protein 1 (ELMO1, CED12, K12366): human ELMO1
dedicator of cytokinesis protein 2 (DOCK2, K12367): human DOCK2
C-C motif chemokine 5 (CCL5, K12499): human CCL5
C-X-C motif chemokine 10 (CXCL10, IP10, K12671): human CXCL10
C-X-C motif chemokine 11 (CXCL11, I-TAC, K12672): human CXCL11
C-C motif chemokine 4 (CCL4, K12964): human 101060278, CCL4L1, CCL4, CCL4L2
C-C motif chemokine 25 (CCL25, K13072): human CCL25
C-C motif chemokine 2 (CCL2, MCP1, K14624): human CCL2
C-C motif chemokine 20 (CCL20, K14625): human CCL20
C-C motif chemokine 21 (CCL21, SLC, K16062): human CCL21
C-C motif chemokine 13 (CCL13, K16595): human CCL13
C-C motif chemokine 8 (CCL8, K16596): human CCL8
C-C motif chemokine 11 (CCL11, K16597): human CCL11
C-C motif chemokine 27 (CCL27, K16598): human CCL27
Rho-associated protein kinase 2 (ROCK2, K17388) [EC 2.7.11.39]: human ROCK2
SHC-transforming protein 2 (SHC2, K17447): human SHC2
SHC-transforming protein 3 (SHC3, K17448): human SHC3
SHC-transforming protein 4 (SHC4, K17449): human SHC4
atypical protein kinase C zeta type (PRKCZ, K18952) [EC 2.7.11.13]: human PRKCZ
classical protein kinase C beta type (PRKCB, K19662) [EC 2.7.11.13]: human PRKCB
C-C motif chemokine 17 (CCL17, K21083): human CCL17
C-C motif chemokine 14 (CCL14, K21092): human CCL14
C-C motif chemokine 16 (CCL16, K21093): human CCL16
C-C motif chemokine 18 (CCL18, K21094): human CCL18
C-C motif chemokine 22 (CCL22, K21095): human CCL22
C-C motif chemokine 26 (CCL26, K21096): human CCL26
C-C motif chemokine 24 (CCL24, K21097): human CCL24
phosphatidylinositol-4,5-bisphosphate 3-kinase catalytic subunit gamma (PIK3CG, K21289) [EC 2.7.1.153]: human PIK3CG
phosphoinositide-3-kinase regulatory subunit 5/6 (PIK3R5_6, K21290): human PIK3R6, PIK3R5
C-C motif chemokine 9 (CCL9, K22671)

## Compounds
Calcium cation (C00076)
Diacylglycerol (C00165)
3',5'-Cyclic AMP (C00575)
D-myo-Inositol 1,4,5-trisphosphate (C01245)
Phosphatidylinositol-3,4,5-trisphosphate (C05981)

## Network elements (human)
CXCR-GNB/G-ERK signaling pathway (N00152)
CCR/CXCR-GNB/G-PI3K-RAC signaling pathway (N00153)
CXCR-GNB/G-PI3K-AKT signaling pathway (N00154)
CCR2-GNB/G-PI3K-NFKB signaling pathway (N00399)
CXCR4-GNAQ-PLCB/G-calcineurin signaling pathway (N00401)
CX3CR1-GNAI-AC-PKA signaling pathway (N00403)
CXCR4-GNB/G-PLCB-PKC signaling pathway (N00413)
CCR5-GNB/G-PLCB/G-PKC signaling pathway (N00428)
CXCR4-GNAI-PI3K-BAD signaling pathway (N00430)
CXCR4-GNB/G-RAC signaling pathway (N00433)
CXCL12-CXCR4-PKC-ERK signaling pathaway (N00546)
CCR/CXCR-GNB/G-PI3K signaling pathway (N01746)
CXCR4-GNAQ-PLCB/G signaling pathway (N01765)
CX3CR1-GNAI-AC signaling pathway (N01766)
CXCR4-GNAI-Src signaling pathway (N01767)
CCR5-GNB/G-PLCB/G signaling pathway (N01769)
CCR2-GNB/G-PI3K signaling pathway (N01770)
CXCR4-GNB/G signaling pathway (N01771)

## Related pathways
MAPK signaling pathway (map04010)
Cytokine-cytokine receptor interaction (map04060)
Ubiquitin mediated proteolysis (map04120)
JAK-STAT signaling pathway (map04630)
Leukocyte transendothelial migration (map04670)
Regulation of actin cytoskeleton (map04810)

## Cross-references
GO: 0070098

## References
Wong MM and Fish EN. Chemokines: attractive mediators of the immune response. Semin Immunol 15:5-14 (2003) doi:10.1016/S1044-5323(02)00123-9
Curnock AP et al. Chemokine signalling: pivoting around multiple phosphoinositide 3-kinases. Immunology 105:125-36 (2002) doi:10.1046/j.1365-2567.2002.01345.x
Olson TS and Ley K. Chemokines and chemokine receptors in leukocyte trafficking. Am J Physiol Regul Integr Comp Physiol 283:R7-28 (2002) doi:10.1152/ajpregu.00738.2001
Busillo JM and Benovic JL. Regulation of CXCR4 signaling. Biochim Biophys Acta 1768:952-63 (2007) doi:10.1016/j.bbamem.2006.11.002
Mellado M et al. Chemokine signaling and functional responses: the role of receptor dimerization and TK pathway activation. Annu Rev Immunol 19:397-421 (2001) doi:10.1146/annurev.immunol.19.1.397
Knall C et al. Interleukin-8 regulation of the Ras/Raf/mitogen-activated protein kinase pathway in human neutrophils. J Biol Chem 271:2832-8 (1996) PMID:8576262
Patrussi L et al. p52Shc is required for CXCR4-dependent signaling and chemotaxis in T cells. Blood 110:1730-8 (2007) doi:10.1182/blood-2007-01-068411
Sai J et al. Parallel phosphatidylinositol 3-kinase (PI3K)-dependent and Src-dependent pathways lead to CXCL8-mediated Rac2 activation and chemotaxis. J Biol Chem 283:26538-47 (2008) doi:10.1074/jbc.M805611200
Hauck CR et al. Focal adhesion kinase functions as a receptor-proximal signaling component required for directed cell migration. Immunol Res 21:293-303 (2000) doi:10.1385/IR:21:2-3:293
Chandrasekar B et al. CXCL16 signals via Gi, phosphatidylinositol 3-kinase, Akt, I kappa B kinase, and nuclear factor-kappa B and induces cell-cell adhesion and aortic smooth muscle cell proliferation. J Biol Chem 279:3188-96 (2004) doi:10.1074/jbc.M311660200
Smith L et al. T-lymphocyte navigation and migration: beyond the PI3K paradigm. Biochem Soc Trans 35:193-8 (2007) doi:10.1042/BST0350193
Huttenrauch F et al. G protein-coupled receptor kinases promote phosphorylation and beta-arrestin-mediated internalization of CCR5 homo- and hetero-oligomers. J Biol Chem 280:37503-15 (2005) doi:10.1074/jbc.M500535200
Thelen M and Stein JV. How chemokines invite leukocytes to dance. Nat Immunol 9:953-9 (2008) doi:10.1038/ni.f.207
Ward SG and Marelli-Berg FM. Mechanisms of chemokine and antigen-dependent T-lymphocyte navigation. Biochem J 418:13-27 (2009) doi:10.1042/BJ20081969
Schwartzberg PL et al. TEC-family kinases: regulators of T-helper-cell differentiation. Nat Rev Immunol 5:284-95 (2005) doi:10.1038/nri1591
Berg LJ et al. Tec family kinases in T lymphocyte development and function. Annu Rev Immunol 23:549-600 (2005) doi:10.1146/annurev.immunol.22.012703.104743
Ticchioni M et al. Homeostatic chemokines increase survival of B-chronic lymphocytic leukemia cells through inactivation of transcription factor FOXO3a. Oncogene 26:7081-91 (2007) doi:10.1038/sj.onc.1210519
Korchak HM et al. Selective role for beta-protein kinase C in signaling for O-2 generation but not degranulation or adherence in differentiated HL60 cells. J Biol Chem 273:27292-9 (1998) PMID:9765254
Johnson Z et al. Chemokine inhibition--why, when, where, which and how? Biochem Soc Trans 32:366-77 (2004) doi:10.1042/bst0320366
Zhelev DV and Alteraifi A. Signaling in the motility responses of the human neutrophil. Ann Biomed Eng 30:356-70 (2002) doi:10.1114/1.1477446
Bach TL et al. Phospholipase cbeta is critical for T cell chemotaxis. J Immunol 179:2223-7 (2007) doi:10.4049/jimmunol.179.4.2223
Hornstein I et al. Vav proteins, masters of the world of cytoskeleton organization. Cell Signal 16:1-11 (2004) doi:10.1016/S0898-6568(03)00110-4
PubMed ids linked to this entry: 10852130, 11244042, 11872087, 12051620, 12069927, 12495636, 14607270, 14625285, 15046611, 15771581, 15803148, 16144840, 17169327, 17371236, 17496928, 17537990, 17675482, 18662984, 18711432, 19159344, 8576262, 9765254
